Air Pollutants (part 2 of 49)
Mus musculus, Comparative Toxicogenomics Database, MeSH D000393

- [Air Pollutants results in increased abundance of [Ozone co-treated with Soot]] which results in decreased expression of ADGRL1 mRNA (PMID 34911549)
- [Air Pollutants results in increased abundance of Ozone] which results in decreased expression of ADGRL1 mRNA (PMID 34911549)
- [Air Pollutants results in increased abundance of Particulate Matter] which results in increased expression of ADGRL1 mRNA (PMID 32579111)
- [Air Pollutants results in increased abundance of Ozone] which results in decreased expression of ADGRL2 mRNA (PMID 34911549)
- [Air Pollutants results in increased abundance of Soot] which results in decreased expression of ADGRL2 mRNA (PMID 34911549)
- [Air Pollutants results in increased abundance of [Ozone co-treated with Soot]] which results in decreased expression of ADGRL3 mRNA (PMID 34911549)
- [Air Pollutants results in increased abundance of Ozone] which results in decreased expression of ADGRL3 mRNA (PMID 34911549)
- [Air Pollutants results in increased abundance of [Ozone co-treated with Soot]] which results in decreased expression of ADGRL4 mRNA (PMID 34911549)
- [Air Pollutants results in increased abundance of [Ozone co-treated with Soot]] which results in increased expression of ADH7 mRNA (PMID 34911549)
- [Air Pollutants results in increased abundance of Particulate Matter] which results in increased expression of ADH7 mRNA (PMID 36008994)
- [Air Pollutants results in increased abundance of Particulate Matter] which results in decreased expression of ADIG mRNA (PMID 34327871)
- ADIPOQ protein inhibits the reaction [[Air Pollutants results in increased abundance of Ozone] which results in increased expression of CXCL1 protein] (PMID 22474022)
- ADIPOQ protein inhibits the reaction [[Air Pollutants results in increased abundance of Ozone] which results in increased expression of IL1RN protein] (PMID 22474022)
- ADIPOQ protein inhibits the reaction [[Air Pollutants results in increased abundance of Ozone] which results in increased expression of IL6 protein] (PMID 22474022)
- ADIPOQ protein inhibits the reaction [[Air Pollutants results in increased abundance of Ozone] which results in increased expression of TNF protein] (PMID 22474022)
- [Air Pollutants results in increased abundance of [Ozone co-treated with Soot]] which results in decreased expression of ADIPOQ mRNA (PMID 34911549)
- [Air Pollutants results in increased abundance of Ozone] which results in increased expression of ADIPOQ protein (PMID 22474022)
- [[Air Pollutants results in increased abundance of Particulate Matter] promotes the reaction [APOE protein affects the susceptibility to Dietary Fats]] which affects the expression of ADIPOQ protein (PMID 34673409)
- [Air Pollutants results in increased abundance of Particulate Matter] which results in decreased expression of ADIPOQ mRNA (PMID 32780721, 37888673)
- [Air Pollutants results in increased abundance of Particulate Matter] which results in decreased expression of ADIPOQ protein (PMID 24886175)
- N-butyloxycarbonyl-methionyl-aspartyl-glycyl-cysteinyl-glutamyl-leucine inhibits the reaction [[[Air Pollutants results in increased abundance of Particulate Matter] promotes the reaction [APOE protein affects the susceptibility to Dietary Fats]] which affects the expression of ADIPOQ protein] (PMID 34673409)
- [Air Pollutants results in increased abundance of Particulate Matter] which results in decreased expression of ADM mRNA (PMID 36008994)
- [Air Pollutants results in increased abundance of [Ozone co-treated with Soot]] which results in increased expression of ADORA2B mRNA (PMID 34911549)
- [Air Pollutants results in increased abundance of Ozone] which results in increased expression of ADORA2B mRNA (PMID 34911549)
- [Air Pollutants results in increased abundance of Particulate Matter] which results in increased expression of ADORA2B mRNA (PMID 36008994)
- [Air Pollutants results in increased abundance of [Ozone co-treated with Soot]] which results in decreased expression of ADRA1A mRNA (PMID 34911549)
- [Air Pollutants results in increased abundance of [Ozone co-treated with Soot]] which results in decreased expression of ADRA1D mRNA (PMID 34911549)
- [Air Pollutants results in increased abundance of Particulate Matter] which results in increased expression of ADRA1D mRNA (PMID 29883952)
- [Air Pollutants results in increased abundance of Particulate Matter] which affects the expression of ADRA2B mRNA (PMID 32636363)
- [Air Pollutants results in increased abundance of Ozone] which results in decreased expression of ADRB1 mRNA (PMID 34911549)
- [Air Pollutants results in increased abundance of [Ozone co-treated with Soot]] which results in decreased expression of ADRB2 mRNA (PMID 34911549)
- [Air Pollutants results in increased abundance of Ozone] which results in decreased expression of ADRB2 mRNA (PMID 34911549)
- [Air Pollutants results in increased abundance of Particulate Matter] which results in increased expression of ADRB2 mRNA (PMID 34327871)
- [Air Pollutants results in increased abundance of [Ozone co-treated with Soot]] which results in decreased expression of ADRB3 mRNA (PMID 34911549)
- [Air Pollutants results in increased abundance of Ozone] which results in decreased expression of ADRB3 mRNA (PMID 34911549)
- [Air Pollutants results in increased abundance of [Ozone co-treated with Soot]] which results in increased expression of ADSS1 mRNA (PMID 34911549)
- [Air Pollutants results in increased abundance of Ozone] which results in increased expression of ADSS1 mRNA (PMID 34911549)
- [Air Pollutants results in increased abundance of [Ozone co-treated with Soot]] which results in decreased expression of AEBP1 mRNA (PMID 34911549)
- [Air Pollutants results in increased abundance of Particulate Matter] which results in increased expression of AF357428 mRNA (PMID 29883952)
- [Air Pollutants results in increased abundance of [Ozone co-treated with Soot]] which results in decreased expression of AFAP1L1 mRNA (PMID 34911549)
- [Air Pollutants results in increased abundance of Ozone] which results in decreased expression of AFAP1L1 mRNA (PMID 34911549)
- [Air Pollutants results in increased abundance of [Ozone co-treated with Soot]] which results in decreased expression of AFF3 mRNA (PMID 34911549)
- [Air Pollutants results in increased abundance of Ozone] which results in decreased expression of AFF3 mRNA (PMID 34911549)
- [Air Pollutants results in increased abundance of Ozone] which results in increased expression of AFF3 mRNA (PMID 27106289)
- [Air Pollutants results in increased abundance of Particulate Matter] which results in increased expression of AFF3 mRNA (PMID 32579111)
- [Air Pollutants results in increased abundance of Ozone] which results in increased expression of AFF4 mRNA (PMID 27106289)
- [Air Pollutants results in increased abundance of [Ozone co-treated with Soot]] which results in increased expression of AFG2A mRNA (PMID 34911549)
- [Air Pollutants results in increased abundance of Ozone] which results in increased expression of AFG2A mRNA (PMID 34911549)
- [Air Pollutants results in increased abundance of [Ozone co-treated with Soot]] which results in increased expression of AFP mRNA (PMID 34911549)
- [Air Pollutants results in increased abundance of Particulate Matter] which results in increased expression of AFP mRNA (PMID 29883952)
- [Air Pollutants results in increased abundance of Particulate Matter] which results in increased expression of AGAP1 mRNA (PMID 32579111)
- [Air Pollutants results in increased abundance of Particulate Matter] which results in increased expression of AGAP2 mRNA (PMID 32579111)
- [Air Pollutants results in increased abundance of Particulate Matter] which results in increased expression of AGAP3 mRNA (PMID 32579111)
- [Air Pollutants results in increased abundance of [Ozone co-treated with Soot]] which results in increased expression of AGBL2 mRNA (PMID 34911549)
- [Air Pollutants results in increased abundance of Particulate Matter] which results in decreased expression of AGFG2 mRNA (PMID 36008994)
- [Air Pollutants results in increased abundance of Particulate Matter] which results in increased expression of AGO4 mRNA (PMID 29883952)
- [Air Pollutants results in increased abundance of Particulate Matter] which results in decreased expression of AGPAT2 mRNA (PMID 36858098)
- [Air Pollutants results in increased abundance of Particulate Matter] which results in increased expression of AGPAT3 mRNA (PMID 32579111)
- [Air Pollutants results in increased abundance of [Carbon Monoxide co-treated with Nitrogen Oxides co-treated with Sulfur Dioxide]] which results in increased expression of AGR2 mRNA (PMID 29621558)
- [Air Pollutants results in increased abundance of [Ozone co-treated with Soot]] which results in increased expression of AGR2 mRNA (PMID 34911549)
- [Air Pollutants results in increased abundance of Ozone] which results in increased expression of AGR2 mRNA (PMID 34911549)
- [Air Pollutants results in increased abundance of Particulate Matter] which results in increased expression of AGR2 mRNA (PMID 29621558)
- [Air Pollutants results in increased abundance of [Ozone co-treated with Soot]] which results in decreased expression of AGRP mRNA (PMID 34911549)
- [Air Pollutants results in increased abundance of [Ozone co-treated with Soot]] which results in decreased expression of AGTR1A mRNA (PMID 34911549)
- [Air Pollutants results in increased abundance of Ozone] which results in decreased expression of AGTR1A mRNA (PMID 34911549)
- [Air Pollutants results in increased abundance of [Ozone co-treated with Soot]] which results in increased expression of AHCY mRNA (PMID 34911549)
- [Air Pollutants results in increased abundance of Ozone] which results in increased expression of AHCY mRNA (PMID 34911549)
- [Air Pollutants results in increased abundance of Particulate Matter] which results in increased expression of AHDC1 mRNA (PMID 32579111)
- [Air Pollutants results in increased abundance of Ozone] which results in decreased expression of AHNAK mRNA (PMID 34911549)
- AHR gene mutant form inhibits the reaction [[[Air Pollutants results in increased abundance of Particulate Matter] which results in increased abundance of Polycyclic Aromatic Hydrocarbons] which results in increased expression of IL33 mRNA] (PMID 35527008)
- [Air Pollutants results in increased abundance of [Ozone co-treated with Soot]] which results in decreased expression of AHR mRNA (PMID 34911549)
- ethyl 6-(N-(2-chloro-4-fluorophenyl)sulfamoyl)cyclohex-1-ene-1-carboxylate promotes the reaction [AHR gene mutant form inhibits the reaction [[[Air Pollutants results in increased abundance of Particulate Matter] which results in increased abundance of Polycyclic Aromatic Hydrocarbons] which results in increased expression of IL33 mRNA]] (PMID 35527008)
- [Air Pollutants results in increased abundance of Soot] which results in increased expression of AHSA2 mRNA (PMID 34911549)
- [Air Pollutants results in increased abundance of Particulate Matter] which results in increased expression of AIF1L mRNA (PMID 34356074)
- [Air Pollutants results in increased abundance of [Ozone co-treated with Soot]] which results in increased expression of AIFM3 mRNA (PMID 34911549)
- [Air Pollutants results in increased abundance of [Ozone co-treated with Soot]] which results in increased expression of AIMP2 mRNA (PMID 34911549)
- [Air Pollutants results in increased abundance of [Ozone co-treated with Soot]] which results in increased expression of AK1 mRNA (PMID 34911549)
- [Air Pollutants results in increased abundance of Particulate Matter] which results in increased expression of AK1 mRNA (PMID 32780721)
- [Air Pollutants results in increased abundance of Soot] which results in decreased expression of AK1 mRNA (PMID 34911549)
- [Air Pollutants results in increased abundance of [Ozone co-treated with Soot]] which results in increased expression of AK2 mRNA (PMID 34911549)
- [Air Pollutants results in increased abundance of [Ozone co-treated with Soot]] which results in increased expression of AK9 mRNA (PMID 34911549)
- [Air Pollutants results in increased abundance of Particulate Matter] which results in increased expression of AKAP13 mRNA (PMID 32579111)
- [Air Pollutants results in increased abundance of Soot] which results in increased expression of AKAP5 mRNA (PMID 34911549)
- [Air Pollutants results in increased abundance of Particulate Matter] which results in increased expression of AKAP8 mRNA (PMID 32579111)
- [Air Pollutants results in increased abundance of Ozone] which results in increased expression of AKAP8L mRNA (PMID 34911549)
- [Air Pollutants results in increased abundance of Soot] which results in increased expression of AKAP8L mRNA (PMID 34911549)
- [Air Pollutants results in increased abundance of Ozone] which results in decreased expression of AKAP9 mRNA (PMID 27106289)
- [Air Pollutants results in increased abundance of Particulate Matter] which results in decreased expression of AKIRIN1 mRNA (PMID 29883952)
- [Air Pollutants results in increased abundance of [Ozone co-treated with Soot]] which results in decreased expression of AKNA mRNA (PMID 34911549)
- [Air Pollutants results in increased abundance of [Ozone co-treated with Soot]] which results in increased expression of AKR1B8 mRNA (PMID 34911549)
- [Air Pollutants results in increased abundance of Ozone] which results in increased expression of AKR1B8 mRNA (PMID 34911549)
- [Air Pollutants results in increased abundance of [Ozone co-treated with Soot]] which results in increased expression of AKR1C14 mRNA (PMID 34911549)
- [Air Pollutants results in increased abundance of Ozone] which results in increased expression of AKR1C14 mRNA (PMID 34911549)
- [Air Pollutants results in increased abundance of Particulate Matter] which results in increased expression of AKR1C18 mRNA (PMID 34356074)
- [Air Pollutants results in increased abundance of Particulate Matter] which results in decreased expression of AKR1D1 mRNA (PMID 36858098)
- [Air Pollutants results in increased abundance of Ozone] which results in increased expression of AKR1E1 mRNA (PMID 27106289)
- [Air Pollutants results in increased abundance of [Ozone co-treated with Soot]] which results in increased expression of AKR7A5 mRNA (PMID 34911549)
- [Air Pollutants results in increased abundance of Particulate Matter] inhibits the reaction [INS1 protein results in increased phosphorylation of AKT1 protein] (PMID 34327871)
- [Air Pollutants results in increased abundance of Particulate Matter] which results in decreased phosphorylation of AKT1 protein (PMID 24886175, 37858773, 38705039)
- [Air Pollutants results in increased abundance of Particulate Matter] which results in increased phosphorylation of AKT1 protein (PMID 33780121)
- [Air Pollutants results in increased abundance of Particulate Matter] which results in decreased phosphorylation of AKT2 protein (PMID 37858773)
- [Air Pollutants results in increased abundance of Particulate Matter] which results in decreased phosphorylation of AKT3 protein (PMID 37858773)
- [Air Pollutants results in increased abundance of Soot] which results in increased expression of AKT3 mRNA (PMID 34911549)
- [Air Pollutants results in increased abundance of [Ozone co-treated with Soot]] which results in increased expression of ALAD mRNA (PMID 34911549)
- [Air Pollutants results in increased abundance of Particulate Matter] which results in increased expression of ALAS1 mRNA (PMID 33241196)
- [Air Pollutants results in increased abundance of [Ozone co-treated with Soot]] which results in decreased expression of ALAS2 mRNA (PMID 34911549)
- [Air Pollutants results in increased abundance of Ozone] which results in decreased expression of ALAS2 mRNA (PMID 34911549)
- [Air Pollutants results in increased abundance of Soot] which results in increased expression of ALAS2 mRNA (PMID 34911549)
- [Air Pollutants results in increased abundance of [Ozone co-treated with Soot]] which results in increased expression of ALB mRNA (PMID 34911549)
- [Air Pollutants results in increased abundance of Ozone] which results in increased expression of ALB mRNA (PMID 34911549)
- [Air Pollutants results in increased abundance of Particulate Matter] which results in decreased expression of ALB protein (PMID 39979029)
- [Air Pollutants results in increased abundance of Particulate Matter] which results in increased expression of ALB mRNA (PMID 29883952)
- [Air Pollutants results in increased abundance of Soot] which results in decreased expression of ALB mRNA (PMID 34911549)
- [Air Pollutants results in increased abundance of Ozone] which results in increased expression of ALCAM mRNA (PMID 34911549)
- [Air Pollutants results in increased abundance of Soot] which results in increased expression of ALCAM mRNA (PMID 34911549)
- [Air Pollutants results in increased abundance of [Ozone co-treated with Soot]] which results in increased expression of ALDH18A1 mRNA (PMID 34911549)
- [Air Pollutants results in increased abundance of Particulate Matter] which results in increased expression of ALDH1A1 mRNA (PMID 32579111)
- [Air Pollutants results in increased abundance of [Ozone co-treated with Soot]] which results in decreased expression of ALDH1A2 mRNA (PMID 34911549)
- [Air Pollutants results in increased abundance of Particulate Matter] which results in increased expression of ALDH1B1 mRNA (PMID 39002939)
- [Air Pollutants results in increased abundance of Particulate Matter] which results in increased expression of ALDH1L1 mRNA (PMID 39002939)
- [Air Pollutants results in increased abundance of [Ozone co-treated with Soot]] which results in increased expression of ALDH1L2 mRNA (PMID 34911549)
- [Air Pollutants results in increased abundance of Ozone] which results in increased expression of ALDH1L2 mRNA (PMID 34911549)
- [Air Pollutants results in increased abundance of Particulate Matter] which results in increased expression of ALDH1L2 mRNA (PMID 34356074, 36008994)
- [Air Pollutants results in increased abundance of [Ozone co-treated with Soot]] which results in decreased expression of ALDH2 mRNA (PMID 34911549)
- [Air Pollutants results in increased abundance of [Ozone co-treated with Soot]] which results in increased expression of ALDH3A1 mRNA (PMID 34911549)
- [Air Pollutants results in increased abundance of Ozone] which results in increased expression of ALDH3A1 mRNA (PMID 34911549)
- [Air Pollutants results in increased abundance of Particulate Matter] which results in decreased expression of ALDH3A2 mRNA (PMID 36858098)
- [Air Pollutants results in increased abundance of Particulate Matter] which affects the expression of ALDH3B2 mRNA (PMID 32636363)
- [Air Pollutants results in increased abundance of [Ozone co-treated with Soot]] which results in decreased expression of ALDH6A1 mRNA (PMID 34911549)
- [Air Pollutants results in increased abundance of Particulate Matter] which results in increased expression of ALDH9A1 mRNA (PMID 32579111)
- [Air Pollutants results in increased abundance of [Ozone co-treated with Soot]] which results in increased expression of ALDOC mRNA (PMID 34911549)
- [Air Pollutants results in increased abundance of Ozone] which results in increased expression of ALDOC mRNA (PMID 34911549)
- [Air Pollutants results in increased abundance of Ozone] which results in increased expression of ALG10B mRNA (PMID 34911549)
- [Air Pollutants results in increased abundance of Particulate Matter] which results in decreased expression of ALG13 mRNA (PMID 29883952)
- [Air Pollutants results in increased abundance of Ozone] which results in increased expression of ALG6 mRNA (PMID 34911549)
- [Air Pollutants results in increased abundance of [Ozone co-treated with Soot]] which results in increased expression of ALG8 mRNA (PMID 34911549)
- [Air Pollutants results in increased abundance of Ozone] which results in increased expression of ALG8 mRNA (PMID 34911549)
- [Air Pollutants results in increased abundance of [Ozone co-treated with Soot]] which results in increased expression of ALKAL1 mRNA (PMID 34911549)
- [Air Pollutants results in increased abundance of Ozone] which results in increased expression of ALKAL1 mRNA (PMID 34911549)
- [Air Pollutants results in increased abundance of [Ozone co-treated with Soot]] which results in increased expression of ALMS1 mRNA (PMID 34911549)
- [Air Pollutants results in increased abundance of Ozone] which results in increased expression of ALMS1 mRNA (PMID 34911549)
- [Air Pollutants results in increased abundance of Ozone] which results in decreased expression of ALOX12 mRNA (PMID 34911549)
- [Air Pollutants results in increased abundance of Soot] which results in increased expression of ALOX12 mRNA (PMID 34911549)
- [Air Pollutants results in increased abundance of [Ozone co-treated with Soot]] which results in increased expression of ALOX5AP mRNA (PMID 34911549)
- [Air Pollutants results in increased abundance of Particulate Matter] which results in increased expression of ALOX5AP mRNA (PMID 29883952)
- [Air Pollutants results in increased abundance of Soot] which results in increased expression of ALOX5AP mRNA (PMID 34911549)
- [Air Pollutants results in increased abundance of [Ozone co-treated with Soot]] which results in increased expression of ALPL mRNA (PMID 34911549)
- [Air Pollutants results in increased abundance of Ozone] which results in increased expression of ALPL mRNA (PMID 34911549)
- [Air Pollutants results in increased abundance of Particulate Matter] which results in increased expression of AMBRA1 mRNA (PMID 32579111)
- [Air Pollutants results in increased abundance of [Ozone co-treated with Soot]] which results in increased expression of AMDHD2 mRNA (PMID 34911549)
- [Air Pollutants results in increased abundance of Particulate Matter] which results in increased expression of AMER3 mRNA (PMID 32579111)
- [Air Pollutants results in increased abundance of [Ozone co-treated with Soot]] which results in decreased expression of AMIGO1 mRNA (PMID 34911549)
- [Air Pollutants results in increased abundance of Ozone] which results in decreased expression of AMIGO1 mRNA (PMID 34911549)
- [Air Pollutants results in increased abundance of [Ozone co-treated with Soot]] which results in increased expression of AMMECR1 mRNA (PMID 34911549)
- [Air Pollutants results in increased abundance of Ozone] which results in increased expression of AMMECR1 mRNA (PMID 34911549)
- [Air Pollutants results in increased abundance of Particulate Matter] which results in increased expression of AMMECR1 mRNA (PMID 32579111)
- [Air Pollutants results in increased abundance of [Ozone co-treated with Soot]] which results in decreased expression of AMOTL1 mRNA (PMID 34911549)
- [Air Pollutants results in increased abundance of Particulate Matter] which results in increased expression of AMPD2 mRNA (PMID 32579111)
- [Air Pollutants results in increased abundance of Particulate Matter] which results in decreased expression of AMPD3 mRNA (PMID 32780721)
- [Air Pollutants results in increased abundance of Soot] which results in increased expression of AMPD3 mRNA (PMID 34911549)
- [Air Pollutants results in increased abundance of Particulate Matter] which results in increased expression of AMY1 mRNA (PMID 30682754)
- [Air Pollutants results in increased abundance of Ozone] which results in decreased expression of AMZ1 mRNA (PMID 34911549)
- [Air Pollutants results in increased abundance of Particulate Matter] which results in increased expression of AMZ2 mRNA (PMID 29883952)
- [Air Pollutants results in increased abundance of Ozone] which results in decreased expression of ANAPC1 mRNA (PMID 27106289)
- [Air Pollutants results in increased abundance of Ozone] which results in increased expression of ANAPC10 mRNA (PMID 27106289)
- [Air Pollutants results in increased abundance of [Ozone co-treated with Soot]] which results in increased expression of ANAPC15 mRNA (PMID 34911549)
- [Air Pollutants results in increased abundance of Ozone] which results in increased expression of ANAPC15 mRNA (PMID 34911549)
- [Air Pollutants results in increased abundance of [Ozone co-treated with Soot]] which results in decreased expression of ANG mRNA (PMID 34911549)
- [Air Pollutants results in increased abundance of [Ozone co-treated with Soot]] which results in decreased expression of ANGPT1 mRNA (PMID 34911549)
- [Air Pollutants results in increased abundance of Ozone] which results in decreased expression of ANGPT1 mRNA (PMID 34911549)
- [Air Pollutants results in increased abundance of [Ozone co-treated with Soot]] which results in decreased expression of ANGPT2 mRNA (PMID 34911549)
- [Air Pollutants results in increased abundance of Ozone] which results in decreased expression of ANGPT2 mRNA (PMID 27106289, 34911549)
- [Air Pollutants results in increased abundance of Particulate Matter] which results in decreased expression of ANGPT2 mRNA (PMID 34416640)
- [Air Pollutants results in increased abundance of [Ozone co-treated with Soot]] which results in decreased expression of ANGPTL2 mRNA (PMID 34911549)
- [Air Pollutants results in increased abundance of Particulate Matter] which results in increased expression of ANGPTL2 mRNA (PMID 29883952)
- [Air Pollutants results in increased abundance of Ozone] which results in increased expression of ANGPTL3 mRNA (PMID 27106289)
- [Air Pollutants results in increased abundance of [Ozone co-treated with Soot]] which results in decreased expression of ANGPTL4 mRNA (PMID 34911549)
- [Air Pollutants results in increased abundance of Ozone] which results in decreased expression of ANGPTL4 mRNA (PMID 34911549)
- [Air Pollutants results in increased abundance of Particulate Matter] which results in decreased expression of ANGPTL4 mRNA (PMID 29883952, 32780721)
- [Air Pollutants results in increased abundance of Particulate Matter] which results in decreased expression of ANGPTL7 mRNA (PMID 32780721)
- [Air Pollutants results in increased abundance of [Ozone co-treated with Soot]] which results in decreased expression of ANK2 mRNA (PMID 34911549)
- [Air Pollutants results in increased abundance of Ozone] which results in decreased expression of ANK2 mRNA (PMID 27106289, 34911549)
- [Air Pollutants results in increased abundance of [Ozone co-treated with Soot]] which results in increased expression of ANKFN1 mRNA (PMID 34911549)
- [Air Pollutants results in increased abundance of Ozone] which results in increased expression of ANKFN1 mRNA (PMID 34911549)
- [Air Pollutants results in increased abundance of Ozone] which results in decreased expression of ANKK1 mRNA (PMID 27106289)
- [Air Pollutants results in increased abundance of [Ozone co-treated with Soot]] which results in increased expression of ANKLE1 mRNA (PMID 34911549)
- [Air Pollutants results in increased abundance of Ozone] which results in increased expression of ANKLE1 mRNA (PMID 34911549)
- [Air Pollutants results in increased abundance of Particulate Matter] which results in decreased expression of ANKLE1 mRNA (PMID 32579111)
- [Air Pollutants results in increased abundance of Soot] which results in decreased expression of ANKRD1 mRNA (PMID 34911549)
- [Air Pollutants results in increased abundance of Ozone] which results in decreased expression of ANKRD10 mRNA (PMID 34911549)
- [Air Pollutants results in increased abundance of Particulate Matter] which results in increased expression of ANKRD13B mRNA (PMID 34356074)
- [Air Pollutants results in increased abundance of [Ozone co-treated with Soot]] which results in decreased expression of ANKRD16 mRNA (PMID 34911549)
- [Air Pollutants results in increased abundance of Particulate Matter] which results in increased expression of ANKRD16 mRNA (PMID 32579111)
- [Air Pollutants results in increased abundance of Soot] which results in increased expression of ANKRD22 mRNA (PMID 34911549)
- [Air Pollutants results in increased abundance of Ozone] which results in increased expression of ANKRD27 mRNA (PMID 27106289)
- [Air Pollutants results in increased abundance of [Ozone co-treated with Soot]] which results in decreased expression of ANKRD29 mRNA (PMID 34911549)
- [Air Pollutants results in increased abundance of Ozone] which results in decreased expression of ANKRD29 mRNA (PMID 34911549)
- [Air Pollutants results in increased abundance of [Ozone co-treated with Soot]] which results in decreased expression of ANKRD33B mRNA (PMID 34911549)
- [Air Pollutants results in increased abundance of Particulate Matter] which results in increased expression of ANKRD34A mRNA (PMID 32579111)
- [Air Pollutants results in increased abundance of [Ozone co-treated with Soot]] which results in increased expression of ANKRD37 mRNA (PMID 34911549)
- [Air Pollutants results in increased abundance of [Ozone co-treated with Soot]] which results in increased expression of ANKRD42 mRNA (PMID 34911549)
- [Air Pollutants results in increased abundance of Ozone] which results in increased expression of ANKRD42 mRNA (PMID 34911549)
- [Air Pollutants results in increased abundance of [Ozone co-treated with Soot]] which results in decreased expression of ANKRD44 mRNA (PMID 34911549)
- [Air Pollutants results in increased abundance of Ozone] which results in decreased expression of ANKRD44 mRNA (PMID 27106289, 34911549)
- [Air Pollutants results in increased abundance of [Ozone co-treated with Soot]] which results in decreased expression of ANKRD50 mRNA (PMID 34911549)
- [Air Pollutants results in increased abundance of [Ozone co-treated with Soot]] which results in increased expression of ANKRD54 mRNA (PMID 34911549)
